Type: protein
Organism: Homo sapiens

Targets:
1. [this protein] up-regulates the quantity of DDX58 (indirect). PMID 31827077
2. [this protein] up-regulates Stress_granules (phenotype) (indirect). PMID 23279204, PMID 25520508
3. [this protein] up-regulates the activity of EIF2AK2 by binding. PMID 25520508, PMID 25784705
4. [this protein] up-regulates the activity of G3BP2 by binding. PMID 23279204
5. [this protein] down-regulates the activity of DDX58 by binding. PMID 30804210

Regulator: G3BP1
Identifier: Q13283
Protein name: Ras GTPase-activating protein-binding protein 1